Complex: IKBKE-TBK1 complex
Species: Homo sapiens
Database: CORUM
Description: Viruses have evolved several strategies to evade the immune system of the host. SARS coronavirus M protein impedes the formation of the TBK1-IKKepsilon complex thereby inhibiting phosphorylation of IRF3 necessary for the production of interferon beta.
Synonyms: TBK1-IKKepsilon complex
Functions: pattern recognition receptor signaling pathway; modulation by virus of host process; positive regulation of type I interferon production; RIG-I signaling pathway; innate immune response; defense response to virus
Cell line: HEK293 cells
Purification: anti tag coimmunoprecipitation
Reference: PMID 19380580

Subunits (2):
- IKBKE (inhibitor of nuclear factor kappa B kinase subunit epsilon): Inhibitor of nuclear factor kappa-B kinase subunit epsilon
- TBK1 (TANK binding kinase 1): Serine/threonine-protein kinase TBK1
